Drug: Thiamine chloride hydrochloride, pyridoxine hydrochloride and cyanocobalamin
KEGG drug D04913
Also called: Daivitamix (TN)

## Properties
* Component: Thiamine chloride hydrochloride, Pyridoxine hydrochloride, Cyanocobalamin

## Efficacy
* Supplement (B vitamin complex)

## Classification
* Therapeutic category of drugs in Japan > 3  Agents affecting metabolism > 31  Vitamins > 317  Multivitamin preparations > 3179  Others

## Comment
* Therapeutic category: 3179
* Product: D04913<JP>

## Cross-references
* PubChem: 17398216
